Candidate Homo sapiens genes, from OCR of the figure and alias matching: COPG2, ZBTB17, SENP1, COPE, TXNIP, MAP2K7, COPA, ARCN1, POLR2K, MAPK9, CCNT1, TXN, CYBA, COPB2, MAP2K4, SENP2, MYL9, POLR2E, POLR2C, POLR2L, MTIF2, MCC, RASAL2, PRC1, MYLK, EZR, NUPR2, RFK, PML, TRIM28, CREBBP, SMARCC2, LRPPRC, DOK1, PPP2CA, TRAIP, SMARCA4, KPNA2, NFKBIZ, MADD, AK1, GLB1, BCL3, SPAG9, ACTC1, RNF25, SMARCE1, PAPOLA, G3BP2, TGIF1, USP11, SMARCB1, SMPD3, NKIRAS1, NSMAF, PPP2R1B, HSPH1, NKIRAS2, EED, RASSF1, DPF2, RELB, ITCH, RELA, SOS2, NFKBIE, SYK, REL, SOST, PRKCB, DDX3X, USP2, SKP1, CUL1, AKT1, PRKCE, PTK2, PRKCZ, MOAP1, RB1, FAF1, RASA4, MCM3, TNFRSF1A, BTRC, GRD2, TNIP2, NFKB2, PSMD2, AIMP2, TNFRSF1B, RPS13, IKBKG, CASP2, MCM7, CRADD, ING4, MUC1, CASP10, BIRC2, FBXW11, ERBB3, NOD1, PYGL, TXLNA, GLUL, SPHK1, RASA3, SMARCA2, HSPA4, CFLAR, TNF, TRADD, MCM2, PIAS1, RIPK3, FADD, TBK1, RP29, CRYAA, PRKCD, RNF31, TNFRSF8, CASP8, SMARCC1, ROMO1, IKBKB, TAB1, BAX, HSP90AA1, CRYAB, TAB3, TAB2, CDC37, MTOR, YWHAE, NOX1, MAP3K1, TBKBP1, DIABLO, IRF1, AKT2, PPM1B, MAP3K3, NOXO1, RAC1, BID, RUVBL2, RPSA, DERA, TANK, PEG3, LITAF, TICAM1, IKBKE, BCL2L1, COPS5, COPS3, SMAD2, TSC1, PTPN11, RPL4, BCL2, TRAF3, YWHAZ, COPS8, SMARCD1, RPS11, YWHAG, PSMA1, MARK2, MAP2K1, COPS4, PSMA2, RXRA, NUMBL, JUN, PSMC3, YWHAB, TRAF6, TICAM2, CKAP2, ALPL, HSPA2, MAP2K5, CSRNP2, NEK2, NCF1, YWHAH, MAPK14, MYBBP1A, FBL, RPL18A, IPO13, C9, FOS, PSMB3, GADD45A, PSMD6, PSMC2, MAPK3, PSMD13, SMAD3, PSMD7, ARF3, KCNQ1, MYBPC3, CYBB, GREM1, CREB1, TRIM32, ITGB2, PRKCA, ARHGEF1, IRS4, EGFR, IRS1, MAPKAPK2, RPS6KB1

Caption: Reconstruction of TNF-αsignaling pathway (target instance). The nodes and edges in green denote the signaling components and signaling PPIs of the experimental Notch signaling pathway. The nodes and edges in red denote the predicted signaling components and the derived signaling PPIs
Paper: Multi-label multi-instance transfer learning for simultaneous reconstruction and cross-talk modeling of multiple human signaling pathways. Suyu Mei, et al. BMC Bioinformatics. 2015;16:417. PMC4697333, Fig. 5
Pathway figure: Reconstruction of TNFAsignaling pathway (target instance)
